EC 3.1.1.25: 1,4-lactonase (BRENDA) (part 3 of 4)
Variants in Saccharolobus solfataricus: W263F (mutant exhibits a lower Tm-value compared to the wild-type enzyme. Catalytic efficiency (kcat/Km) of paraoxon increases 23.3fold compared to wild-type value. 1.3fold increase in catalytic efficiency (kcat/Km) of N-(3-oxododecanoyl)-L-homoserine lactone) [Hiblot 2013a]; W263I (mutant exhibits a lower Tm-value compared to the wild-type enzyme. 45.5fold increase in catalytic efficiency (kcat/Km) of N-(3-oxododecanoyl)-L-homoserine lactone) [Hiblot 2013a]; W263L (mutant exhibits a lower Tm-value compared to the wild-type enzyme. Catalytic efficiency (kcat/Km) of paraoxon increases 4.6fold compared to wild-type value) [Hiblot 2013a]; W263M (mutant exhibits a lower Tm-value compared to the wild-type enzyme. Catalytic efficiency (kcat/Km) of paraoxon increases 14.1fold compared to wild-type value) [Hiblot 2013a]; W263T (mutant exhibits a lower Tm-value compared to the wild-type enzyme. 21.2fold increase in catalytic efficiency (kcat/Km) of N-(3-oxododecanoyl)-L-homoserine lactone) [Hiblot 2013a]; W263V (mutant exhibits a lower Tm-value compared to the wild-type enzyme. 54.5fold increase in catalytic efficiency (kcat/Km) of N-(3-oxododecanoyl)-L-homoserine lactone) [Hiblot 2013a]
pH optimum in Saccharolobus solfataricus: 8.3 (assay at) [Hiblot 2013a]
Temperature optimum in Saccharolobus solfataricus: 25 °C (assay at) [Hiblot 2013a]
Thermal stability in Saccharolobus solfataricus: mutant enzymes (W263F, W263M, W263L, W263I, W263V, W263T) exhibit a lower Tm-value compared to the wild-type enzyme [Hiblot 2013a]; 84 °C (Tm-value of mutant enzyme W263L) [Hiblot 2013a]; 92 °C (Tm-value of mutant enzyme W263L) [Hiblot 2013a]
Crystal structure in Saccharolobus solfataricus: hanging drop vapor diffusion method, in order to understand the structural consequences of variations at position 263, the crystal structures of the mutant enzymes (W263F, W263M, W263L, W263I, W263V, W263T) is solved [Hiblot 2013a]
Names used in Saccharolobus solfataricus: SSO2522 (locus name) [Hiblot 2013a]; SsoPox [Hiblot 2013a]

Protein in Vulcanisaeta moutnovskia: VMUT_2255 (F0QXN6) [Hiblot 2013b, Kallnik 2014, Hiblot 2015]
Substrates and products in Vulcanisaeta moutnovskia: 5-butyl-4-methyldihydro-2(3H)-furanone + H2O -> 4-hydroxy-3-methyl-octanoate (i.e. whiskey lactone) [Kallnik 2014]; 9-oxo-N-(2-oxotetrahydrofuran-3-yl)undecanamide + H2O -> 3-hydroxy-2-[(9-oxoundecanoyl)amino]propanoate [Kallnik 2014]; gamma-(R)-caprolactone + H2O -> 4-hydroxyhexanoate (slight preference but not an exclusive specificity for the (R)-enantiomers of capro- and valerolactone) [Kallnik 2014]; gamma-(R)-valerolactone + H2O -> 4-hydroxypentanoate (slight preference but not an exclusive specificity for the (R)-enantiomers of capro- and valerolactone) [Kallnik 2014]; gamma-(S)-caprolactone + H2O -> 4-hydroxyhexanoate (slight preference but not an exclusive specificity for the (R)-enantiomers of capro- and valerolactone) [Kallnik 2014]; gamma-(S)-valerolactone + H2O -> 4-hydroxypentanoate (slight preference but not an exclusive specificity for the (R)-enantiomers of capro- and valerolactone) [Kallnik 2014]; gamma-butyrolactone + H2O -> 4-hydroxybutanoate [Kallnik 2014]; N-(2-oxotetrahydrofuran-3-yl)nonanamide + H2O -> 3-hydroxy-2-(nonanoylamino)propanoate [Kallnik 2014]; N-(2-oxotetrahydrofuran-3-yl)pentanamide + H2O -> 3-hydroxy-2-(pentanoylamino)propanoate [Kallnik 2014]; 3-oxo-decanoyl-L-homoserine lactone + H2O -> N-(3-oxodecanoyl)-L-homoserine [Hiblot 2015]; 3-oxo-octanoyl-L-homoserine lactone + H2O -> N-(3-oxooctanoyl)-L-homoserine [Hiblot 2015]; delta-dodecalactone + H2O -> 5-hydroxydecanoate [Hiblot 2015]; delta-nonalactone + H2O -> 5-hydroxynonanoate [Hiblot 2015]; delta-undecalactone + H2O -> 5-hydroxydecanoate [Hiblot 2015]; gamma-caprolactone + H2O -> 4-hydroxyhexanoic acid [Hiblot 2015]; gamma-dodecalactone + H2O -> 4-hydroxydodecanoate [Hiblot 2015]; gamma-heptalactone + H2O -> 4-hydroxyheptanoate [Hiblot 2015]; gamma-nonalactone + H2O -> 4-hydroxynonanoate [Hiblot 2015]; gamma-undecalactone + H2O -> 4-hydroxyundecanoate [Hiblot 2015]; no activity with dihydrocoumarin [Hiblot 2015]; octanoyl-L-homoserine lactone + H2O -> N-octanoyl-L-homoserine [Hiblot 2015]
Metals and ions in Vulcanisaeta moutnovskia: Cd2+ (the catalytic activity strictly depended on bivalent cations (Cd2+> Ni2+> Co2+> Mn2+> Zn2+)) [Kallnik 2014]; Co2+ (the catalytic activity strictly depended on bivalent cations (Cd2+> Ni2+> Co2+> Mn2+> Zn2+)) [Kallnik 2014]; Mn2+ (the catalytic activity strictly depended on bivalent cations (Cd2+> Ni2+> Co2+> Mn2+> Zn2+)) [Kallnik 2014]; Ni2+ (the catalytic activity strictly depended on bivalent cations (Cd2+> Ni2+> Co2+> Mn2+> Zn2+)) [Kallnik 2014]; Zn2+ (the catalytic activity strictly depended on bivalent cations (Cd2+> Ni2+> Co2+> Mn2+> Zn2+)) [Kallnik 2014]; Co2+ (the enzyme possesses a bi-cobalt active site) [Hiblot 2015]
Inhibitors (-) in Vulcanisaeta moutnovskia: EDTA (0.05-10 mM, nearly complete loss of activity) [Kallnik 2014]
KM in Vulcanisaeta moutnovskia: 0.55 mM for gamma-(R)-caprolactone (pH 8.3, temperature not specified in the publication) [Kallnik 2014]; 0.75 mM for gamma-(S)-caprolactone (pH 8.3, temperature not specified in the publication) [Kallnik 2014]; 0.93 mM for 5-butyl-4-methyldihydro-2(3H)-furanone (pH 8.3, temperature not specified in the publication) [Kallnik 2014]; 1.95 mM for gamma-(S)-valerolactone (pH 8.3, temperature not specified in the publication) [Kallnik 2014]; 4.56 mM for gamma-(R)-valerolactone (pH 8.3, temperature not specified in the publication) [Kallnik 2014]; 11.57 mM for gamma-butyrolactone (pH 8.3, temperature not specified in the publication) [Kallnik 2014]; 0.0021 mM for gamma-dodecalactone (pH 8.3, 40°C) [Hiblot 2015]; 0.047 mM for gamma-nonalactone (pH 8.3, 40°C) [Hiblot 2015]; 0.105 mM for delta-undecalactone (pH 8.3, 40°C) [Hiblot 2015]; 0.12 mM for gamma-undecalactone (pH 8.3, 40°C) [Hiblot 2015]; 0.186 mM for 3-oxo-octanoyl-L-homoserine lactone (pH 8.3, 40°C) [Hiblot 2015]; 0.231 mM for 3-oxo-decanoyl-L-homoserine lactone (pH 8.3, 40°C) [Hiblot 2015]; 0.262 mM for octanoyl-L-homoserine lactone (pH 8.3, 40°C) [Hiblot 2015]; 0.839 mM for delta-dodecalactone (pH 8.3, 40°C) [Hiblot 2015]; 0.872 mM for gamma-heptalactone (pH 8.3, 40°C) [Hiblot 2015]; 1.22 mM for delta-nonalactone (pH 8.3, 40°C) [Hiblot 2015]; 3.7 mM for Gamma-caprolactone (pH 8.3, 40°C) [Hiblot 2015]
kcat in Vulcanisaeta moutnovskia: 1.89 s-1 for gamma-(S)-caprolactone (pH 8.3, temperature not specified in the publication) [Kallnik 2014]; 2.68 s-1 for gamma-(S)-valerolactone (pH 8.3, temperature not specified in the publication) [Kallnik 2014]; 2.79 s-1 for gamma-butyrolactone (pH 8.3, temperature not specified in the publication) [Kallnik 2014]; 3.04 s-1 for gamma-(R)-caprolactone (pH 8.3, temperature not specified in the publication) [Kallnik 2014]; 4.2 s-1 for 5-butyl-4-methyldihydro-2(3H)-furanone (pH 8.3, temperature not specified in the publication) [Kallnik 2014]; 6.23 s-1 for gamma-(R)-valerolactone (pH 8.3, temperature not specified in the publication) [Kallnik 2014]; 0.16 s-1 for gamma-dodecalactone (pH 8.3, 40°C) [Hiblot 2015]; 0.35 s-1 for 3-oxo-octanoyl-L-homoserine lactone (pH 8.3, 40°C) [Hiblot 2015]; 0.47 s-1 for 3-oxo-decanoyl-L-homoserine lactone (pH 8.3, 40°C) [Hiblot 2015]; 0.59 s-1 for octanoyl-L-homoserine lactone (pH 8.3, 40°C) [Hiblot 2015]; 8.86 s-1 for gamma-undecalactone (pH 8.3, 40°C) [Hiblot 2015]; 27.25 s-1 for gamma-heptalactone (pH 8.3, 40°C) [Hiblot 2015]; 28.08 s-1 for delta-dodecalactone (pH 8.3, 40°C) [Hiblot 2015]; 44.49 s-1 for gamma-nonalactone (pH 8.3, 40°C) [Hiblot 2015]; 60.78 s-1 for delta-undecalactone (pH 8.3, 40°C) [Hiblot 2015]; 88.91 s-1 for delta-nonalactone (pH 8.3, 40°C) [Hiblot 2015]; 112.3 s-1 for Gamma-caprolactone (pH 8.3, 40°C) [Hiblot 2015]
kcat/KM in Vulcanisaeta moutnovskia: 0.24 mM-1 s-1 for gamma-butyrolactone (pH 8.3, temperature not specified in the publication) [Kallnik 2014]; 1.33 mM-1 s-1 for gamma-(R)-valerolactone (pH 8.3, temperature not specified in the publication) [Kallnik 2014]; 1.38 mM-1 s-1 for gamma-(S)-valerolactone (pH 8.3, temperature not specified in the publication) [Kallnik 2014]; 2.53 mM-1 s-1 for gamma-(S)-caprolactone (pH 8.3, temperature not specified in the publication) [Kallnik 2014]; 4.54 mM-1 s-1 for 5-butyl-4-methyldihydro-2(3H)-furanone (pH 8.3, temperature not specified in the publication) [Kallnik 2014]; 5.56 mM-1 s-1 for gamma-(R)-caprolactone (pH 8.3, temperature not specified in the publication) [Kallnik 2014]; 0.03 mM-1 s-1 for Gamma-caprolactone (pH 8.3, 40°C) [Hiblot 2015]; 0.031 mM-1 s-1 for gamma-heptalactone (pH 8.3, 40°C) [Hiblot 2015]; 0.0335 mM-1 s-1 for delta-dodecalactone (pH 8.3, 40°C) [Hiblot 2015]; 0.058 mM-1 s-1 for delta-undecalactone (pH 8.3, 40°C) [Hiblot 2015]; 0.073 mM-1 s-1 for delta-nonalactone (pH 8.3, 40°C) [Hiblot 2015]; 0.074 mM-1 s-1 for gamma-undecalactone (pH 8.3, 40°C) [Hiblot 2015]; 0.078 mM-1 s-1 for gamma-dodecalactone (pH 8.3, 40°C) [Hiblot 2015]; 0.948 mM-1 s-1 for gamma-nonalactone (pH 8.3, 40°C) [Hiblot 2015]; 1.88 mM-1 s-1 for 3-oxo-octanoyl-L-homoserine lactone (pH 8.3, 40°C) [Hiblot 2015]; 2.05 mM-1 s-1 for 3-oxo-decanoyl-L-homoserine lactone (pH 8.3, 40°C) [Hiblot 2015]; 2.23 mM-1 s-1 for octanoyl-L-homoserine lactone (pH 8.3, 40°C) [Hiblot 2015]
Subunits in Vulcanisaeta moutnovskia: dimer (and monomer, 2 * 35000, SDS-PAGE, 2 * 35548, mass spectrometry) [Hiblot 2013b]; monomer (and dimer, 1 * 35000, SDS-PAGE, 1 * 35548, mass spectrometry) [Hiblot 2013b]; homodimer (2 * 36000, SDS-PAGE) [Kallnik 2014]; homodimer [Hiblot 2015]
Molecular weight in Vulcanisaeta moutnovskia: 35000 Da (and 70000, SDS-PAGe and mass spectrometry) [Hiblot 2013b]; 35548 Da (and dimer, 1 * 35000, SDS-PAGE, 1 * 35548, mass spectrometry) [Hiblot 2013b]; 35548 Da (and monomer, 2 * 35000, SDS-PAGE, 2 * 35548, mass spectrometry) [Hiblot 2013b]; 70000 Da (and 35000, SDS-PAGe and mass spectrometry) [Hiblot 2013b]; 36000 Da (2 * 36000, SDS-PAGE) [Kallnik 2014]; 82000 Da (gel filtration) [Kallnik 2014]
pH optimum in Vulcanisaeta moutnovskia: 8 (substrate: methyl paraoxon) [Kallnik 2014]; 8.3 (assay at) [Hiblot 2015]
pH range in Vulcanisaeta moutnovskia: 7-9 (pH 7.0: about 30% of maximal activity, pH 9.0: about 80% of maximal activity, substrate: methyl paraoxon) [Kallnik 2014]
Temperature optimum in Vulcanisaeta moutnovskia: 80 °C (substrate: methyl paraoxon) [Kallnik 2014]; 40 °C (assay at) [Hiblot 2015]
Temperature range in Vulcanisaeta moutnovskia: 70-90 °C (70°C: about 60% of maximal activity, 90°C: about 50% of maximal activity, substrate: methyl paraoxon) [Kallnik 2014]
Thermal stability in Vulcanisaeta moutnovskia: 70 °C (3 h, 30% loss of specific activity, substrate: methyl paraoxon) [Kallnik 2014]; 80 °C (half-life: 2 h, substrate: methyl paraoxon) [Kallnik 2014]; 90 °C (half-life: 26 min, substrate: methyl paraoxon) [Kallnik 2014]; 128 °C (Tm-value) [Hiblot 2015]
Crystal structure in Vulcanisaeta moutnovskia: to 2.4 A resolution, space group P64, with unit-cell parameters a=b=174.06, c = 61.32 A. The asymmetric unit contains one homodimer [Hiblot 2013b]; sitting drop vapor diffusion method at 20°C, X-ray structures of the enzyme bound to a fatty acid and to its substrate acyl-homoserine lactone [Hiblot 2015]
Cloning in Vulcanisaeta moutnovskia: expression in Eschrichia coli [Hiblot 2013b]; heterologously expressed in Escherichia coli [Kallnik 2014]
Names used in Vulcanisaeta moutnovskia: VMUT_2255 [Hiblot 2013b]; Vmut2255 [Kallnik 2014]; VmutPLL [Kallnik 2014]; VmoLac [Hiblot 2015]

Protein in Sulfolobus islandicus: M164_0332 (C4KKZ9) [Hiblot 2012]
Substrates and products in Sulfolobus islandicus: delta-valerolactone + H2O -> ? [Hiblot 2012]; dodecanoic-delta-lactone + H2O -> 5-hydroxydodecanoate [Hiblot 2012]; dodecanoic-gamma-lactone + H2O -> dodecanoate [Hiblot 2012]; epsilon-caprolactone + H2O -> ? [Hiblot 2012]; gamma-butyrolactone + H2O -> 4-hydroxybutanoate [Hiblot 2012]; gamma-heptanolide + H2O -> ? [Hiblot 2012]; N-(3-oxobutanoyl)-DL-homoserine lactone + H2O -> N-(3-oxobutanoyl)-DL-homoserine [Hiblot 2012]; N-(3-oxodecanoyl)-DL-homoserine lactone + H2O -> N-(3-oxodecanoyl)-DL-homoserine [Hiblot 2012]; N-(3-oxododecanoyl)-DL-homoserine lactone + H2O -> N-(3-oxododecanoyl)-DL-homoserine [Hiblot 2012]; N-(3-oxooctanoyl)-DL-homoserine lactone + H2O -> N-(3-oxooctanoyl)-DL-homoserine [Hiblot 2012]; N-butanoyl-DL-homoserine lactone + H2O -> N-butanoyl-L-homoserine [Hiblot 2012]; N-dodecanoyl-DL-homoserine lactone + H2O -> N-dodecanoyl-DL-homoserine [Hiblot 2012]; N-octanoyl-DL-homoserine lactone + H2O -> octanoyl-homoserine [Hiblot 2012]; nonanoic-delta-lactone + H2O -> 5-hydroxynonanoate [Hiblot 2012]; nonanoic-gamma-lactone + H2O -> 4-hydroxynonanoate [Hiblot 2012]; undecanoic-delta-lactone + H2O -> 5-hydroxyundecanoate [Hiblot 2012]; undecanoic-gamma-lactone + H2O -> 4-hydroxyundecanoate [Hiblot 2012]
KM in Sulfolobus islandicus: 0.015 mM for nonanoic-gamma-lactone (25°C, pH not specified in the publication, wild-type enzyme) [Hiblot 2012]; 0.025 mM for nonanoic-gamma-lactone (25°C, pH not specified in the publication, mutant enzyme E14K) [Hiblot 2012]; 0.042 mM for undecanoic-delta-lactone (25°C, pH not specified in the publication, mutant enzyme E14K) [Hiblot 2012]; 0.042 mM for N-(3-oxooctanoyl)-DL-homoserine lactone (25°C, pH not specified in the publication, wild-type enzyme) [Hiblot 2012]; 0.043 mM for undecanoic-delta-lactone (25°C, pH not specified in the publication, mutant enzyme E14K/Y34Q) [Hiblot 2012]; 0.047 mM for nonanoic-gamma-lactone (25°C, pH not specified in the publication, mutant enzyme E14K/Y34Q) [Hiblot 2012]; 0.06 mM for nonanoic-delta-lactone (25°C, pH not specified in the publication, wild-type enzyme) [Hiblot 2012]; 0.061 mM for nonanoic-gamma-lactone (25°C, pH not specified in the publication, mutant enzyme Y34Q) [Hiblot 2012]; 0.1 mM for N-(3-oxodecanoyl)-DL-homoserine lactone (25°C, pH not specified in the publication, wild-type enzyme) [Hiblot 2012]; 0.12 mM for dodecanoic-delta-lactone (pH 8.3, 25°C, wild-type enzyme) [Hiblot 2012]; 0.121 mM for undecanoic-delta-lactone (25°C, pH not specified in the publication, mutant enzyme Y34Q) [Hiblot 2012]; 0.13 mM for gamma-heptanolide (pH 8.3, 25°C, wild-type enzyme) [Hiblot 2012]; 0.16 mM for gamma-butyrolactone (pH 8.3, 25°C, wild-type enzyme) [Hiblot 2012]; 0.37 mM for epsilon-caprolactone (pH 8.3, 25°C, wild-type enzyme) [Hiblot 2012]; 0.39 mM for undecanoic-gamma-lactone (pH 8.3, 25°C, wild-type enzyme) [Hiblot 2012]; 0.44 mM for N-(3-oxododecanoyl)-DL-homoserine lactone (25°C, pH not specified in the publication, wild-type enzyme) [Hiblot 2012]; 0.48 mM for dodecanoic-gamma-lactone (pH 8.3, 25°C, wild-type enzyme) [Hiblot 2012]; 0.68 mM for N-octanoyl-DL-homoserine lactone (25°C, pH not specified in the publication, wild-type enzyme) [Hiblot 2012]; 0.917 mM for N-(3-oxooctanoyl)-DL-homoserine lactone (25°C, pH not specified in the publication, mutant enzyme E14K) [Hiblot 2012]; 1 mM for N-(3-oxooctanoyl)-DL-homoserine lactone (25°C, pH not specified in the publication, mutant enzyme E14K/Y34Q) [Hiblot 2012]; 1.2 mM for N-(3-oxooctanoyl)-DL-homoserine lactone (25°C, pH not specified in the publication, mutant enzyme Y34Q) [Hiblot 2012]; 1.3 mM for N-dodecanoyl-DL-homoserine lactone (25°C, pH not specified in the publication, wild-type enzyme) [Hiblot 2012]; 1.9 mM for delta-valerolactone (25°C, pH not specified in the publication, wild-type enzyme) [Hiblot 2012]
kcat in Sulfolobus islandicus: 0.39 s-1 for N-(3-oxododecanoyl)-DL-homoserine lactone (25°C, pH not specified in the publication, wild-type enzyme) [Hiblot 2012]; 0.43 s-1 for delta-valerolactone (25°C, pH not specified in the publication, wild-type enzyme) [Hiblot 2012]; 0.71 s-1 for N-octanoyl-DL-homoserine lactone (25°C, pH not specified in the publication, wild-type enzyme) [Hiblot 2012]; 0.85 s-1 for N-(3-oxooctanoyl)-DL-homoserine lactone (25°C, pH not specified in the publication, mutant enzyme E14K) [Hiblot 2012]; 0.92 s-1 for N-(3-oxooctanoyl)-DL-homoserine lactone (25°C, pH not specified in the publication, mutant enzyme Y34Q) [Hiblot 2012]; 0.97 s-1 for N-(3-oxooctanoyl)-DL-homoserine lactone (25°C, pH not specified in the publication, mutant enzyme E14K/Y34Q) [Hiblot 2012]; 1.5 s-1 for dodecanoic-gamma-lactone (pH 8.3, 25°C, wild-type enzyme) [Hiblot 2012]; 1.9 s-1 for nonanoic-gamma-lactone (25°C, pH not specified in the publication, mutant enzyme E14K) [Hiblot 2012]; 1.9 s-1 for nonanoic-gamma-lactone (25°C, pH not specified in the publication, mutant enzyme Y34Q) [Hiblot 2012]; 1.9 s-1 for N-dodecanoyl-DL-homoserine lactone (25°C, pH not specified in the publication, wild-type enzyme) [Hiblot 2012]; 2 s-1 for nonanoic-gamma-lactone (25°C, pH not specified in the publication, mutant enzyme E14K/Y34Q) [Hiblot 2012]; 2.15 s-1 for undecanoic-gamma-lactone (pH 8.3, 25°C, wild-type enzyme) [Hiblot 2012]; 3.1 s-1 for nonanoic-gamma-lactone (25°C, pH not specified in the publication, wild-type enzyme) [Hiblot 2012]; 4.1 s-1 for N-(3-oxooctanoyl)-DL-homoserine lactone (25°C, pH not specified in the publication, wild-type enzyme) [Hiblot 2012]; 5.75 s-1 for gamma-butyrolactone (pH 8.3, 25°C, wild-type enzyme) [Hiblot 2012]; 5.9 s-1 for gamma-heptanolide (pH 8.3, 25°C, wild-type enzyme) [Hiblot 2012]; 7.27 s-1 for epsilon-caprolactone (pH 8.3, 25°C, wild-type enzyme) [Hiblot 2012]; 10.65 s-1 for N-(3-oxodecanoyl)-DL-homoserine lactone (25°C, pH not specified in the publication, wild-type enzyme) [Hiblot 2012]; 11.09 s-1 for dodecanoic-delta-lactone (pH 8.3, 25°C, wild-type enzyme) [Hiblot 2012]; 12.8 s-1 for undecanoic-delta-lactone (25°C, pH not specified in the publication, mutant enzyme Y34Q) [Hiblot 2012]; 12.9 s-1 for undecanoic-delta-lactone (25°C, pH not specified in the publication, mutant enzyme E14K/Y34Q) [Hiblot 2012]; 14.1 s-1 for undecanoic-delta-lactone (25°C, pH not specified in the publication, mutant enzyme E14K) [Hiblot 2012]; 17.65 s-1 for undecanoic-delta-lactone (25°C, pH not specified in the publication, wild-type enzyme) [Hiblot 2012]
kcat in Sulfolobus islandicus: 51.7 s-1 for nonanoic-delta-lactone (25°C, pH not specified in the publication, wild-type enzyme) [Hiblot 2012]
kcat/KM in Sulfolobus islandicus: 0.004 mM-1 s-1 for N-butanoyl-DL-homoserine lactone (25°C, pH not specified in the publication, wild-type enzyme) [Hiblot 2012]; 0.22 mM-1 s-1 for delta-valerolactone (25°C, pH not specified in the publication, wild-type enzyme) [Hiblot 2012]; 0.76 mM-1 s-1 for N-(3-oxooctanoyl)-DL-homoserine lactone (25°C, pH not specified in the publication, mutant enzyme Y34Q) [Hiblot 2012]; 0.9 mM-1 s-1 for N-(3-oxododecanoyl)-DL-homoserine lactone (25°C, pH not specified in the publication, wild-type enzyme) [Hiblot 2012]; 0.93 mM-1 s-1 for N-(3-oxooctanoyl)-DL-homoserine lactone (25°C, pH not specified in the publication, mutant enzyme E14K) [Hiblot 2012]; 0.95 mM-1 s-1 for N-(3-oxooctanoyl)-DL-homoserine lactone (25°C, pH not specified in the publication, mutant enzyme E14K/Y34Q) [Hiblot 2012]; 1.05 mM-1 s-1 for N-octanoyl-DL-homoserine lactone (25°C, pH not specified in the publication, wild-type enzyme) [Hiblot 2012]; 1.46 mM-1 s-1 for N-dodecanoyl-DL-homoserine lactone (25°C, pH not specified in the publication, wild-type enzyme) [Hiblot 2012]; 3.14 mM-1 s-1 for dodecanoic-gamma-lactone (pH 8.3, 25°C, wild-type enzyme) [Hiblot 2012]; 5.49 mM-1 s-1 for undecanoic-gamma-lactone (pH 8.3, 25°C, wild-type enzyme) [Hiblot 2012]; 19.8 mM-1 s-1 for epsilon-caprolactone (pH 8.3, 25°C, wild-type enzyme) [Hiblot 2012]; 31.3 mM-1 s-1 for nonanoic-gamma-lactone (25°C, pH not specified in the publication, mutant enzyme Y34Q) [Hiblot 2012]; 36.4 mM-1 s-1 for gamma-butyrolactone (pH 8.3, 25°C, wild-type enzyme) [Hiblot 2012]; 42.3 mM-1 s-1 for nonanoic-gamma-lactone (25°C, pH not specified in the publication, mutant enzyme E14K/Y34Q) [Hiblot 2012]; 46.1 mM-1 s-1 for gamma-heptanolide (pH 8.3, 25°C, wild-type enzyme) [Hiblot 2012]; 75.2 mM-1 s-1 for nonanoic-gamma-lactone (25°C, pH not specified in the publication, mutant enzyme E14K) [Hiblot 2012]; 89.5 mM-1 s-1 for dodecanoic-delta-lactone (pH 8.3, 25°C, wild-type enzyme) [Hiblot 2012]; 96.3 mM-1 s-1 for N-(3-oxodecanoyl)-DL-homoserine lactone (25°C, pH not specified in the publication, wild-type enzyme) [Hiblot 2012]; 97 mM-1 s-1 for N-(3-oxooctanoyl)-DL-homoserine lactone (25°C, pH not specified in the publication, wild-type enzyme) [Hiblot 2012]; 106 mM-1 s-1 for undecanoic-delta-lactone (25°C, pH not specified in the publication, mutant enzyme Y34Q) [Hiblot 2012]; 204 mM-1 s-1 for nonanoic-gamma-lactone (25°C, pH not specified in the publication, wild-type enzyme) [Hiblot 2012]; 300 mM-1 s-1 for undecanoic-delta-lactone (25°C, pH not specified in the publication, mutant enzyme E14K/Y34Q) [Hiblot 2012]
kcat/KM in Sulfolobus islandicus: 335 mM-1 s-1 for undecanoic-delta-lactone (25°C, pH not specified in the publication, mutant enzyme E14K) [Hiblot 2012]; 828 mM-1 s-1 for nonanoic-delta-lactone (25°C, pH not specified in the publication, wild-type enzyme) [Hiblot 2012]
Variants in Sulfolobus islandicus: E14K (Tm-value for the mutant enzyme is 6°C lower than wild-type Tm-value. The efficiency of methyl-paraoxon hydrolysis is similar for wild-type and the mutants, whereas the mutants exhibit higher catalytic efficiency against ethyl-paraoxon than the wild-type. The mutants exhibit a heavily reduced N-acyl-homoserine lactonase-, delta-lactonase- and gamma-lactonase activity) [Hiblot 2012]; E14K/Y34Q (Tm-value for the mutant enzyme is 4°C lower than wild-type Tm-value. The efficiency of methyl-paraoxon hydrolysis is similar for wild-type and the mutants, whereas the mutants exhibit higher catalytic efficiency against ethyl-paraoxon than the wild-type. The mutants exhibit a heavily reduced N-acyl-homoserine lactonase-, delta-lactonase- and gamma-lactonase activity) [Hiblot 2012]; Y34Q (Tm-value for the mutant enzyme is 8°C lower than wild-type Tm-value. The efficiency of methyl-paraoxon hydrolysis is similar for wild-type and the mutants, whereas the mutants exhibit higher catalytic efficiency against ethyl-paraoxon than the wild-type. The mutants exhibit a heavily reduced N-acyl-homoserine lactonase-, delta-lactonase- and gamma-lactonase activity) [Hiblot 2012]
Subunits in Sulfolobus islandicus: dimer (at 25°C, dynamic light scattering) [Hiblot 2012]
Molecular weight in Sulfolobus islandicus: 80000 Da (dynamic light scattering) [Hiblot 2012]
Thermal stability in Sulfolobus islandicus: 80 °C (half-life: 84 min) [Hiblot 2012]; 90 °C (half-life: 8.5 min) [Hiblot 2012]; 94 °C (Tm-value, mutant enzyme Y34Q) [Hiblot 2012]; 95 °C (half-life: 3.6 min) [Hiblot 2012]; 96 °C (Tm-value, mutant enzyme E14K) [Hiblot 2012]; 98 °C (Tm-value, mutant enzyme E14K/Y34Q) [Hiblot 2012]; 102 °C (Tm-value, wild-type enzyme) [Hiblot 2012]
Cloning in Sulfolobus islandicus: expression in Escherichia coli [Hiblot 2012]
Names used in Sulfolobus islandicus: SisLac (the enzyme also shows activity of aryldialkylphosphatase (EC 3.1.8.1) and arylesterase (EC 3.1.1.2)) [Hiblot 2012]

Protein in Fusarium proliferatum: studied in [Zhang 2007, Chen 2010b, Chen 2010c]; B2LYJ5 [Chen 2010a]
Substrates and products in Fusarium proliferatum: alpha-hydroxy-beta,beta-dimethyl-gamma-butyrolactone + H2O -> 2,4-dihydroxy-3,3-dimethylbutanoate [Zhang 2007]; alpha-hydroxy-gamma-butyrolactone + H2O -> 2,4-dihydroxybutanoate [Zhang 2007]; beta-butyrolactone + H2O -> 3-hydroxybutanoate [Zhang 2007]; beta-hydroxy-gamma-butyrolactone + H2O -> 3,4-dihydroxybutanoate [Zhang 2007]; 2-bromobutyrolactone + H2O -> ? (less than 1% activity compared to DL-pantoyl lactone) [Chen 2010a]; 2-hydroxybutyrolactone + H2O -> ? (2450% activity compared to DL-pantoyl lactone) [Chen 2010a]; 4-butyrolactone + H2O -> ? (less than 1% activity compared to DL-pantoyl lactone) [Chen 2010a]; 4-phenyl-2-hydroxyl-4-butyrolactone + H2O -> ? (22% activity compared to DL-pantoyl lactone) [Chen 2010a]; DL-pantoyllactone + H2O -> pantoic acid (100% activity) [Chen 2010a]; ethyl acetate + H2O -> ? (less than 1% activity compared to DL-pantoyl lactone) [Chen 2010a]; methyl 2-chloroacetate + H2O -> ? (11.6% activity compared to DL-pantoyl lactone) [Chen 2010a]; methyl 2-chloropropanoate + H2O -> ? (2.3% activity compared to DL-pantoyl lactone) [Chen 2010a]; methyl lactate + H2O -> ? (less than 1% activity compared to DL-pantoyl lactone) [Chen 2010a]; methyl mandelate + H2O -> ? (less than 1% activity compared to DL-pantoyl lactone) [Chen 2010a]; no activity with 4-nitrophenyl acetate and 4-nitrophenyl butyrate [Chen 2010a]; (2S,4RS)-2-hydroxy-4-butyrolactone + H2O -> (S)-2-hydroxy-4-phenylbutyrate [Chen 2010b, Chen 2010c]; DL-pantoyl lactone + H2O -> pantoic acid [Chen 2010c]
Metals and ions in Fusarium proliferatum: Ca2+ (7.4% activation at 1 mM. No significant effect of Ca2+ on the stability of recombinant enzyme is observed when incubated together for 60 h at 30°C or 4°C) [Chen 2010a]; the enzyme is not affected by Na+ and K+ [Chen 2010a]
Inhibitors (-) in Fusarium proliferatum: Ag+ (33.2% residual activity at 1 mM) [Chen 2010a]; Al3+ (22.4% residual activity at 1 mM) [Chen 2010a]; Co2+ (10.7% residual activity at 1 mM) [Chen 2010a]; Cu+ (13.6% residual activity at 1 mM) [Chen 2010a]; Cu2+ (11.2% residual activity at 1 mM) [Chen 2010a]; Fe2+ (15.6% residual activity at 1 mM) [Chen 2010a]; Fe3+ (3.3% residual activity at 1 mM) [Chen 2010a]; Hg2+ (2.1% residual activity at 1 mM) [Chen 2010a]; Li+ (24.7% residual activity at 1 mM) [Chen 2010a]; Mg2+ (32.4% residual activity at 1 mM) [Chen 2010a]; Mn2+ (22.7% residual activity at 1 mM) [Chen 2010a]; EDTA does not exhibit significant effect on enzyme activity [Chen 2010a]; Ni2+ (55.4% residual activity at 1 mM) [Chen 2010a]; Pb2+ (13.9% residual activity at 1 mM) [Chen 2010a]; Zn2+ (14.3% residual activity at 1 mM) [Chen 2010a]
KM in Fusarium proliferatum: 121 mM for DL-pantoyllactone (recombinant enzyme, at pH 6.7-6.9, 30°C) [Chen 2010a]; 290.2 mM for 2-hydroxybutyrolactone (recombinant enzyme, at pH 6.7-6.9, 30°C) [Chen 2010a]
Specific activity in Fusarium proliferatum: 0.0152 µmol/min/mg (substrate gamma-butyrolactone) [Zhang 2007]; 341.2 µmol/min/mg (recombinant enzyme after 14.4fold purification, using DL-pantoyl lactone as substrate, at pH 6.7-6.9, 30°C) [Chen 2010a]
Expression in Fusarium proliferatum: up-regulated (by increasing the biomass concentration and lowering the inducer (isopropyl-beta-D-thiogalactoside) concentration and induction temperature, the recombinant lactonase production in Escherichia coli is significantly enhanced (20times higher than that of wild type strain Fusarium proliferatum ECU2002)) [Chen 2010a]
Subunits in Fusarium proliferatum: monomer (1 * 68000 Da) [Zhang 2007]; x * 50000, recombinant protein, SDS-PAGE [Chen 2010a]
Molecular weight in Fusarium proliferatum: 68000 Da (TSK-gel column) [Zhang 2007]; 50000 Da (x * 50000, recombinant protein, SDS-PAGE) [Chen 2010a]
pH optimum in Fusarium proliferatum: 7.5 (measured for gamma-butyrolactone hydrolysis) [Zhang 2007]
pH range in Fusarium proliferatum: 6-8.5 [Zhang 2007]
Temperature optimum in Fusarium proliferatum: 50 °C (measured for gamma-butyrolactone hydrolysis) [Zhang 2007]
pI in Fusarium proliferatum: 5.7 (determined by two-dimensional electrophoresis) [Zhang 2007]
Organic solvents in Fusarium proliferatum: Acetone (49% residual activity at 10% (v/v), when the concentration of methanol is increased up to 20% (v/v), up to 30% of the initial activity is retained) [Chen 2010a]; acetonitrile (55% residual activity at 10% (v/v), when the concentration of methanol is increased up to 20% (v/v), up to 30% of the initial activity is retained) [Chen 2010a]; dimethylformamide (51% residual activity at 10% (v/v)) [Chen 2010a]; Ethanol (55% residual activity at 10% (v/v)) [Chen 2010a]; Methanol (81% residual activity at 10% (v/v), when the concentration of methanol is increased up to 20% (v/v), 60.5% of the initial activity is retained) [Chen 2010a]
Cloning in Fusarium proliferatum: expressed in Escherichia coli JM109(DE3) cells [Chen 2010a, Chen 2010c]
Purification in Fusarium proliferatum: process of ultrafiltration, acetone precipitation, anion-exchange, hydrophobic and hydroxyapatite chromatography [Zhang 2007]; Ni-NTA column chromatography [Chen 2010a]
Application in Fusarium proliferatum: synthesis (the recombinant enzyme is a highly efficient biocatalyst for asymmetric synthesis of chiral compounds) [Chen 2010a]
Names used in Fusarium proliferatum: levo-lactonase [Zhang 2007, Chen 2010a]

Protein in Sulfolobus acidocaldarius: studied in [Porzio 2013]; pte (Q4J6Z8) [Bzdrenga 2014]
Substrates and products in Sulfolobus acidocaldarius: 5-thiobutyl-butyro-1,4-lactone + H2O -> ? [Porzio 2013]; 7-oxo-N-(2-oxotetrahydrofuran-3-yl)nonanamide + H2O -> 3-hydroxy-2-[(7-oxononanoyl)amino]propanoic acid [Bzdrenga 2014]; 9-oxo-N-(2-oxotetrahydrofuran-3-yl)undecanamide + H2O -> 3-hydroxy-2-[(9-oxoundecanoyl)amino]propanoic acid [Bzdrenga 2014]; dodecanoic-1,4-lactone + H2O -> 4-hydroxydodecanoate [Bzdrenga 2014]; dodecanoic-1,5-lactone + H2O -> 5-hydroxydodecanoate [Bzdrenga 2014]; epsilon-caprolactone + H2O -> 6-hydroxyhexanoate [Bzdrenga 2014]; gamma-heptanolide + H2O -> 4-hydroxyheptanoate [Bzdrenga 2014]; N-(2-oxotetrahydrofuran-3-yl)pentanamide + H2O -> 3-hydroxy-2-(pentanoylamino)propanoic acid [Bzdrenga 2014]; nonanoic-1,4-lactone + H2O -> 4-hydroxynonanoate [Bzdrenga 2014]; nonanoic-1,5-lactone + H2O -> 5-hydroxynonanoate [Bzdrenga 2014]; undecanoic-1,4-lactone + H2O -> 4-hydroxyundecanoate [Bzdrenga 2014]; undecanoic-1,5-lactone + H2O -> 5-hydroxyundecanoate [Bzdrenga 2014]
KM in Sulfolobus acidocaldarius: 0.109 mM for nonanoic-1,4-lactone (pH 8.3, 25°C) [Bzdrenga 2014]; 0.168 mM for undecanoic-1,5-lactone (pH 8.3, 25°C) [Bzdrenga 2014]; 0.178 mM for N-(2-oxotetrahydrofuran-3-yl)pentanamide (pH 8.3, 25°C) [Bzdrenga 2014]; 0.185 mM for dodecanoic-1,5-lactone (pH 8.3, 25°C) [Bzdrenga 2014]; 0.213 mM for 9-oxo-N-(2-oxotetrahydrofuran-3-yl)undecanamide (pH 8.3, 25°C) [Bzdrenga 2014]; 0.242 mM for dodecanoic-1,4-lactone (pH 8.3, 25°C) [Bzdrenga 2014]; 0.348 mM for nonanoic-1,5-lactone (pH 8.3, 25°C) [Bzdrenga 2014]; 0.388 mM for gamma-heptanolide (pH 8.3, 25°C) [Bzdrenga 2014]; 0.578 mM for undecanoic-1,4-lactone (pH 8.3, 25°C) [Bzdrenga 2014]; 0.836 mM for 7-oxo-N-(2-oxotetrahydrofuran-3-yl)nonanamide (pH 8.3, 25°C) [Bzdrenga 2014]; 1.031 mM for epsilon-caprolactone (pH 8.3, 25°C) [Bzdrenga 2014]
kcat in Sulfolobus acidocaldarius: 0.34 s-1 for undecanoic-1,4-lactone (pH 8.3, 25°C) [Bzdrenga 2014]; 0.53 s-1 for dodecanoic-1,4-lactone (pH 8.3, 25°C) [Bzdrenga 2014]; 0.89 s-1 for 7-oxo-N-(2-oxotetrahydrofuran-3-yl)nonanamide (pH 8.3, 25°C) [Bzdrenga 2014]; 0.94 s-1 for N-(2-oxotetrahydrofuran-3-yl)pentanamide (pH 8.3, 25°C) [Bzdrenga 2014]; 1.03 s-1 for 9-oxo-N-(2-oxotetrahydrofuran-3-yl)undecanamide (pH 8.3, 25°C) [Bzdrenga 2014]; 1.05 s-1 for undecanoic-1,5-lactone (pH 8.3, 25°C) [Bzdrenga 2014]; 2.64 s-1 for nonanoic-1,4-lactone (pH 8.3, 25°C) [Bzdrenga 2014]; 3.34 s-1 for dodecanoic-1,5-lactone (pH 8.3, 25°C) [Bzdrenga 2014]; 4.55 s-1 for nonanoic-1,5-lactone (pH 8.3, 25°C) [Bzdrenga 2014]; 10.25 s-1 for gamma-heptanolide (pH 8.3, 25°C) [Bzdrenga 2014]; 15.04 s-1 for epsilon-caprolactone (pH 8.3, 25°C) [Bzdrenga 2014]
kcat/KM in Sulfolobus acidocaldarius: 0.59 mM-1 s-1 for undecanoic-1,4-lactone (pH 8.3, 25°C) [Bzdrenga 2014]; 1.07 mM-1 s-1 for 7-oxo-N-(2-oxotetrahydrofuran-3-yl)nonanamide (pH 8.3, 25°C) [Bzdrenga 2014]; 2.21 mM-1 s-1 for dodecanoic-1,4-lactone (pH 8.3, 25°C) [Bzdrenga 2014]; 4.88 mM-1 s-1 for 9-oxo-N-(2-oxotetrahydrofuran-3-yl)undecanamide (pH 8.3, 25°C) [Bzdrenga 2014]; 5.28 mM-1 s-1 for N-(2-oxotetrahydrofuran-3-yl)pentanamide (pH 8.3, 25°C) [Bzdrenga 2014]; 6.22 mM-1 s-1 for undecanoic-1,5-lactone (pH 8.3, 25°C) [Bzdrenga 2014]; 13.1 mM-1 s-1 for nonanoic-1,5-lactone (pH 8.3, 25°C) [Bzdrenga 2014]; 14.6 mM-1 s-1 for epsilon-caprolactone (pH 8.3, 25°C) [Bzdrenga 2014]; 18.1 mM-1 s-1 for dodecanoic-1,5-lactone (pH 8.3, 25°C) [Bzdrenga 2014]; 24.4 mM-1 s-1 for nonanoic-1,4-lactone (pH 8.3, 25°C) [Bzdrenga 2014]; 26.4 mM-1 s-1 for gamma-heptanolide (pH 8.3, 25°C) [Bzdrenga 2014]
Specific activity in Sulfolobus acidocaldarius: 549 µmol/min/mg (substrate: 5-thiobutyl-butyro-1,4-lactone, pH 8.5, 70°C, Mn2+-containing enzyme) [Porzio 2013]
pH optimum in Sulfolobus acidocaldarius: 8.3 (assay at) [Bzdrenga 2014]
Temperature optimum in Sulfolobus acidocaldarius: 25 °C (assay at) [Bzdrenga 2014]
Cloning in Sulfolobus acidocaldarius: SacPox is expressed in the presence of 0.2 mM of each of the following salts: CdCl2, CoCl2, MnCl2, ZnCl2, NiSO4. The gene sacpox is cloned in the expression vector pT7-7, and overexpressed in Escherichia coli BL21(DE3) cells. The highest activity is obtained for the crude extract of a Mn2+-enriched culture [Porzio 2013]
Names used in Sulfolobus acidocaldarius: SacPox [Porzio 2013, Bzdrenga 2014]; Saci_2140 (locus name) [Bzdrenga 2014]

References:
[Zhang 2007] Zhang, X.; Xu, J.H.; Xu, Y.; Pan, J. Isolation and properties of a levo-lactonase from Fusarium proliferatum ECU2002: a robust biocatalyst for production of chiral lactones (2007), Appl. Microbiol. Biotechnol., 75, 1087-1094.
[Chen 2010a] Chen, B.; Fan, L.; Xu, J.; Zhao, J.; Zhang, X.; Ouyang, L. Biocatalytic properties of a recombinant Fusarium proliferatum lactonase with significantly enhanced production by optimal expression in Escherichia coli (2010), Appl. Biochem. Biotechnol., 162, 744-756.
[Chen 2010b] Chen, B.; Yin, H.F.; Wang, Z.S.; Liu, J.Y.; Xu, J.H. A new chemo-enzymatic route to chiral 2-hydroxy-4-phenylbutyrates by combining lactonase-mediated resolution with hydrogenation over Pd/C (2010), Chem. Commun. (Camb. ), 46, 2754-2756.
[Chen 2010c] Chen, B.; Yin, H.; Wang, Z.; Xu, J. New synthesis of harzialactone A via kinetic resolution using recombinant Fusarium proliferatum lactonase (2010), Tetrahedron Asymmetry, 21, 237-240.
[Porzio 2013] Porzio, E.; Di, Gennaro, S.; Palma, A.; Manco, G. Mn2+ modulates the kinetic properties of an archaeal member of the PLL family (2013), Chem. Biol. Interact., 203, 251-256.
[Hiblot 2012] Hiblot, J.; Gotthard, G.; Chabriere, E.; Elias, M. Structural and enzymatic characterization of the lactonase SisLac from Sulfolobus islandicus (2012), PLoS One, 7, e47028.
[Hiblot 2013a] Hiblot, J.; Gotthard, G.; Elias, M.; Chabriere, E. Differential active site loop conformations mediate promiscuous activities in the lactonase SsoPox (2013), PLoS One, 8, e75272.
[Hiblot 2013b] Hiblot, J.; Gotthard, G.; Champion, C.; Chabriere, E.; Elias, M. Crystallization and preliminary X-ray diffraction analysis of the lactonase VmoLac from Vulcanisaeta moutnovskia (2013), Acta Crystallogr. Sect. F, 69, 1235-1238.
[Bzdrenga 2014] Bzdrenga, J.; Hiblot, J.; Gotthard, G.; Champion, C.; Elias, M.; Chabriere, E. SacPox from the thermoacidophilic crenarchaeon Sulfolobus acidocaldarius is a proficient lactonase (2014), BMC Res. Notes, 7, 333.
[Kallnik 2014] Kallnik, V.; Bunescu, A.; Sayer, C.; Bräsen, C.; Wohlgemuth, R.; Littlechild, J.; Siebers, B. Characterization of a phosphotriesterase-like lactonase from the hyperthermoacidophilic crenarchaeon Vulcanisaeta moutnovskia (2014), J. Biotechnol., 190, 11-17.
[Hiblot 2015] Hiblot, J.; Bzdrenga, J.; Champion, C.; Chabriere, E.; Elias, M. Crystal structure of VmoLac, a tentative quorum quenching lactonase from the extremophilic crenarchaeon Vulcanisaeta moutnovskia (2015), Sci. Rep., 5, 8372.